Organism: Syntrophus aciditrophicus (strain SB)

Sub-pathway: riboflavin from 2-hydroxy-3-oxobutyl phosphate and 5-amino-6-(D-ribitylamino)uracil
Step 1 of 2: 6,7-dimethyl-8-ribityllumazine synthase, gene ribH (SYNAS_01810), UniProt Q2LQN1, EC 2.5.1.78
  (2S)-2-hydroxy-3-oxobutyl phosphate + 5-amino-6-(D-ribitylamino)uracil = 6,7-dimethyl-8-(1-D-ribityl)lumazine + phosphate + 2 H2O + H(+) [RHEA:26152]
  Evidence for the pathway: by sequence model

Pathway: riboflavin biosynthesis (cofactor biosynthesis) in Syntrophus aciditrophicus (strain SB).
